TSPO: innate immunity interactions
Curated in InnateDB. Organism: Homo sapiens.

- TSPO interacts with CREB3L1 (physical association). two hybrid, PMID 25416956